MNXR147993: 3'-Ribonucleotide phosphohydrolase

Reaction: 3'-Ribonucleotide (MNXM726505) + H2O (WATER) = Ribonucleoside (MNXM730849) + phosphate (MNXM9)
Not balanced or not checked.
Compounds:
- 3'-Ribonucleotide (MNXM726505; seedM:cpd01649), C5H8O7P*, charge -2, SMILES [*][C@@H]1O[C@H](CO)[C@@H](OP(=O)([O-])[O-])[C@H]1O
- H2O (WATER; mnx:WATER), H2O, charge 0, SMILES [H]O[H]
- Ribonucleoside (MNXM730849; seedM:cpd00676), C5H9O4*, charge 0, SMILES [*][C@@H]1O[C@H](CO)[C@@H](O)[C@H]1O
- phosphate (MNXM9; chebi:43474), HO4P, charge -2, SMILES [H]OP(=O)([O-])[O-]
EC numbers: 3.1.3.31 (Deleted entry); 3.1.3.6 (3'-nucleotidase)

The same reaction in each source database:
- ModelSEED rxn02195 (3'-Ribonucleotide phosphohydrolase; R03060): H2O + 3'-Ribonucleotide = Phosphate + Ribonucleoside
